MNXR202296: reaction in the MetaNetX namespace

Reaction: acetyl-CoA + cyathatriol = 11-O-acetylcyathatriol + CoA
Mass and charge balanced.
Compounds:
- acetyl-CoA (MNXM1104266; chebi:57288), C23H34N7O17P3S, charge -4, SMILES CC(=O)SCCNC(=O)CCNC(=O)[C@H](O)C(C)(C)COP(=O)([O-])OP(=O)([O-])OC[C@H]1O[C@@H](N2C=NC3=C2N=CN=C3N)[C@H](O)[C@@H]1OP(=O)([O-])[O-]
- cyathatriol (MNXM1378763; chebi:194349), C20H32O3, charge 0, SMILES CC(C)C1=C2[C@H]3C[C@@H](O)C(CO)=C[C@H](O)[C@]3(C)CC[C@@]2(C)CC1
- 11-O-acetylcyathatriol (MNXM1378768; chebi:194354), C22H34O4, charge 0, SMILES CC(=O)O[C@@H]1C[C@@H]2C3=C(C(C)C)CC[C@]3(C)CC[C@@]2(C)[C@@H](O)C=C1CO
- CoA (MNXM727276; chebi:57287), C21H32N7O16P3S, charge -4, SMILES CC(C)(COP(=O)([O-])OP(=O)([O-])OC[C@H]1O[C@@H](N2C=NC3=C2N=CN=C3N)[C@H](O)[C@@H]1OP(=O)([O-])[O-])[C@@H](O)C(=O)NCCC(=O)NCCS
EC numbers: 2.3.1

The same reaction in each source database:
- MetaCyc RXN-23535: cyathatriol + acetyl-CoA => 11-O-acetylcyathatriol + coenzyme A
- Rhea 75567: cyathatriol + acetyl-CoA = 11-O-acetylcyathatriol + CoA
